Curated lipid reactions of one Homo sapiens enzyme (SwissLipids):

- cholesterol => cholesterol [RHEA:39748]

Name of this entry: STAR (Steroidogenic acute regulatory protein, mitochondrial, P49675), Homo sapiens.